MNXR136708: 4-hydroxy-3-polyprenylbenzoate carboxy-lyase

Reaction: CO2 + 2-Polyprenylphenol = 3-geranyl-4-hydroxybenzoate
Not balanced or not checked.
EC numbers: 4.1.1.-

The same reaction in each source database:
- ModelSEED rxn11642 (4-hydroxy-3-polyprenylbenzoate carboxy-lyase; R04985): CO2 + 2-Polyprenylphenol = H+ + 4-Hydroxy-3-polyprenylbenzoate
- ModelSEED rxn33766 (4-hydroxy-3-polyprenylbenzoate carboxy-lyase; rxn858_m): CO2 + 2-Polyprenylphenol = H+ + 4-Hydroxy-3-polyprenylbenzoate
